Wnt signaling pathway was first linked to cancer when the Wnt1 gene was found to be activated by the mouse mammary tumor virus in tumor development
RNA-based therapies for colorectal cancer: targeting the β-catenin pathway via microbiota -modulated miRNAs. Rajkumar Prabhakaran, et al. Front Mol Biosci. 2026 Jan 27;12(NA). PMC12887592, F1

The Wnt signaling pathway was first linked to cancer when the Wnt1 gene was found to be activated by the mouse mammary tumor virus in tumor development. Aberrant Wnt/β-catenin activation occurs in approximately 90% of sporadic cases of CRC, and it has also been associated with other solid tumors, including kidney, liver, and gastric cancer. Loss-of-function mutations within genes belonging to the destruction complex (APC, AXIN, and AMER1), or gain-of-function mutations in CTNNB1, resulted in constitutive signaling. Both the canonical and non-canonical pathways of Wnt pathways are involved in tumor growth, invasiveness, and ultimately, metastasis (Reactome Pathway ID: R-HSA-4791275)

Candidate Homo sapiens genes, from OCR of the figure and alias matching: APC, RNF43, TNKS, GSK3B, PORCN, TCF7L2
